Relations of Homo sapiens TAF1 in PhosphoSitePlus, through Pathway Commons

TAF1 controls phosphorylation of GTF2A1 [PMID 11278496, 21983960, 22424773, 22496350, 27251275]; TAF7 [PMID 18452278, 18669648, 18691976, 19651622, 19690332, 20068231 and 20 more]; TP53 [PMID 10933801, 11409876, 14729628, 15053879, 15116093, 16793543 and 18 more].